Pathway: GMP biosynthesis via salvage pathway
Organism: Yersinia enterocolitica serotype O:8 / biotype 1B (strain NCTC 13174 / 8081)

Class: Purine metabolism

Sub-pathway: GMP from guanine
Step 1 of 1: Xanthine-guanine phosphoribosyltransferase, gene gpt (YE3205), UniProt A1JNY0, EC 2.4.2.-, 2.4.2.22
  guanine + 5-phospho-alpha-D-ribose 1-diphosphate => GMP + diphosphate [RHEA:25424]
  xanthine + 5-phospho-alpha-D-ribose 1-diphosphate => XMP + diphosphate [RHEA:10800]
  hypoxanthine + 5-phospho-alpha-D-ribose 1-diphosphate => IMP + diphosphate [RHEA:17973]
  Cofactors: Mg(2+)
  Location: Cell inner membrane; Peripheral membrane protein
  Evidence for the pathway: by sequence model
